4,4-dimethyl-5alpha-cholesta-8,24-dien-3beta-ol + NADH + O2 + H(+) = 4beta-hydroxymethyl-4alpha-methylzymosterol + NAD(+) + H2O
Rhea reaction RHEA:60072

Left side:
- 4,4-dimethyl-5alpha-cholesta-8,24-dien-3beta-ol [14-demethyllanosterol]: CHEBI:18364; formula C29H48O, charge 0; SMILES CC(C)=CCC[C@@H](C)[C@H]1CC[C@H]2C3=C(CC[C@]12C)[C@@]1(C)CC[C@H](O)C(C)(C)[C@@H]1CC3
- NADH [NADH(2−)]: CHEBI:57945; formula C21H27N7O14P2, charge -2; SMILES NC(=O)C1=CN([C@@H]2O[C@H](COP(=O)([O-])OP(=O)([O-])OC[C@H]3O[C@@H](n4cnc5c(N)ncnc54)[C@H](O)[C@@H]3O)[C@@H](O)[C@H]2O)C=CC1
- O2 [dioxygen]: CHEBI:15379; formula O2, charge 0; SMILES O=O
- H(+) [hydron]: CHEBI:15378; formula H, charge 1; SMILES [H+]
Right side:
- 4beta-hydroxymethyl-4alpha-methylzymosterol [4β-hydroxymethyl-4α-methyl-5α-cholesta-8,24-dien-3β-ol]: CHEBI:143572; formula C29H48O2, charge 0; SMILES CC(C)=CCC[C@@H](C)[C@H]1CC[C@H]2C3=C(CC[C@]12C)[C@@]1(C)CC[C@H](O)[C@](C)(CO)[C@@H]1CC3
- NAD(+) [NAD(1−)]: CHEBI:57540; formula C21H26N7O14P2, charge -1; SMILES NC(=O)c1ccc[n+]([C@@H]2O[C@H](COP(=O)([O-])OP(=O)([O-])OC[C@H]3O[C@@H](n4cnc5c(N)ncnc54)[C@H](O)[C@@H]3O)[C@@H](O)[C@H]2O)c1
- H2O [water]: CHEBI:15377; formula H2O, charge 0; SMILES O
Reaction SMILES (left to right): [H][C@@]12CC[C@]([H])([C@H](C)CCC=C(C)C)[C@@]1(C)CCC1=C2CC[C@@]2([H])C(C)(C)[C@@H](O)CC[C@]12C.NC(=O)C1=CN([C@@H]2O[C@H](COP(=O)([O-])OP(=O)([O-])OC[C@H]3O[C@@H](N4C=NC5=C4N=CN=C5N)[C@H](O)[C@@H]3O)[C@@H](O)[C@H]2O)C=CC1.O=O.[H+]>>[H][C@@]12CCC3=C(CC[C@@]4(C)[C@@]3([H])CC[C@]4([H])[C@H](C)CCC=C(C)C)[C@@]1(C)CC[C@H](O)[C@]2(C)CO.NC(=O)C1=CC=C[N+]([C@@H]2O[C@H](COP(=O)([O-])OP(=O)([O-])OC[C@H]3O[C@@H](N4C=NC5=C4N=CN=C5N)[C@H](O)[C@@H]3O)[C@@H](O)[C@H]2O)=C1.[H]O[H]
Status: approved, chemically balanced.
Cross-references: MetaCyc RXN-20112
Comment: RHEA:60072 part of RHEA:60068
Specific form of: a 3beta-hydroxy-4,4-dimethylsteroid + NADH + O2 + H(+) = a 3beta-hydroxy-4beta-hydroxymethyl-4alpha-methylsteroid + NAD(+) + H2O (RHEA:60052)

Enzymes curated in Swiss-Prot (1 proteins, 1 organisms):
- Methylococcus capsulatus (strain ATCC 33009 / NCIMB 11132 / Bath): sdmA, 4beta-methylsterol monooxygenase (Q60A55; experimental; PMID:29784781)

Literature: PMID:29784781
